Left side:
- peniphenone D [peniphenone D(1−)]: CHEBI:188935; formula C15H15O6, charge -1; SMILES CC(=O)c1cc(C)c(O)c(CC2=C([O-])[C@@H](C)OC2=O)c1O
- o-quinone methide [ortho-quinone methide]: CHEBI:188927; formula C10H10O3, charge 0; SMILES C=C1C(=O)C(C)=CC(C(C)=O)=C1O
- H(+) [hydron]: CHEBI:15378; formula H, charge 1; SMILES [H+]
Right side:
- penilactone A: CHEBI:188937; formula C25H26O9, charge 0; SMILES CC(=O)c1cc(C)c(O)c(C[C@]23Cc4c(O)c(C(C)=O)cc(C)c4O[C@@]2(O)[C@@H](C)OC3=O)c1O
Reaction SMILES (left to right): CC(=O)C1=CC(C)=C(O)C(CC2=C([O-])[C@@H](C)OC2=O)=C1O.C=C1C(=O)C(C)=CC(C(C)=O)=C1O.[H+]>>CC(=O)C1=CC(C)=C2O[C@@]3(O)[C@@H](C)OC(=O)[C@@]3(CC3=C(O)C(C)=CC(C(C)=O)=C3O)CC2=C1O
Status: approved, chemically balanced.

Literature: PMID:30811183

These participants make up RHEA:70099: peniphenone D + o-quinone methide + H(+) = penilactone A
Comment: This reaction can occur spontaneously (non-enzymatic Michael addition).
